# 9-Anthroic acid
KEGG compound C13699
Also called: Anthracene-9-carboxylic acid; A9C

[Properties]
- Formula: C15H10O2
- Exact mass: 222.0681
- Mol weight: 222.24

[Cross-references]
- CAS: 723-62-6
- PubChem: 586288
- ChEBI: 34507
- J-GLOBAL: J79.927K
